Caption: Diagram of the RA pathway. An RA-producing cell (left) shows the biosynthetic pathway for RA and a responding cell (right) shows signaling and catabolism, although RA also likely acts in the cells that produce it. Retinyl esters and beta-carotene are important stores of RA precursor. Green dashed arrows point to components of the pathway induced by RA signaling. The red line denotes repression of aldh1as by RA. Once made, RA (yellow circles) enters cells and binds Crabps (blue ovals), which transport it either to RARs (blue and green ovals) in the nucleus (orange) for signaling or to Cyp26s (red hexagon) for degradation. ROH, retinol; RAL, retinal; adhs, alcohol dehydrogenases; aldh1as, aldehyde dehyrogenase 1as.
Paper: How degrading: Cyp26s in hindbrain development. Richard J. White, et al. Dev Dyn. ;237(10):2775-2790. PMC2880953, F1
Pathway figure: RA pathway
